EC 3.5.1.107, maleamate amidohydrolase (SABIO-RK enzyme)
Other names: maleamate amidohydrolase; NicF
Class: Hydrolases > Acting on carbon-nitrogen bonds, other than peptide bonds > In linear amides

Reactions measured:
- NH3 + Maleate <-> H2O + Maleamate